MNXR161790: Phospholipid: diacylglycerol acyltransferase (18:1(9Z)/20:5(5Z,8Z,11Z,14Z,17Z)/20:5(5Z,8Z,11Z,14Z,17Z))

Reaction: 1,2-Diacyl-sn-glycerol(18:1(9Z)/20:5(5Z,8Z,11Z,14Z,17Z)) (MNXM1091549) + Phosphatidylcholine(16:1(9Z)/20:5(5Z,8Z,11Z,14Z,17Z)) (MNXM1093744) = 1-16:1(9Z)-2-lysophosphatidylcholine (MNXM1091650) + Triacylglycerol (18:1(9Z)/20:5(5Z,8Z,11Z,14Z,17Z)/20:5(5Z,8Z,11Z,14Z,17Z)) (MNXM1094218)
Not balanced or not checked.
Compounds:
- 1,2-Diacyl-sn-glycerol(18:1(9Z)/20:5(5Z,8Z,11Z,14Z,17Z)) (MNXM1091549; biggM:12dgr1819Z205n3)
- Phosphatidylcholine(16:1(9Z)/20:5(5Z,8Z,11Z,14Z,17Z)) (MNXM1093744; biggM:pc1619Z205n3)
- 1-16:1(9Z)-2-lysophosphatidylcholine (MNXM1091650; biggM:1agpc161)
- Triacylglycerol (18:1(9Z)/20:5(5Z,8Z,11Z,14Z,17Z)/20:5(5Z,8Z,11Z,14Z,17Z)) (MNXM1094218; biggM:tag1819Z205n3205n3)

The same reaction in each source database:
- BiGG PLDAGAT_OLE_EPA_EPA_PC_3_c (Phospholipid: diacylglycerol acyltransferase (18:1(9Z)/20:5(5Z,8Z,11Z,14Z,17Z)/20:5(5Z,8Z,11Z,14Z,17Z))): 1-16:1(9Z)-2-lysophosphatidylcholine + Triacylglycerol (18:1(9Z)/20:5(5Z,8Z,11Z,14Z,17Z)/20:5(5Z,8Z,11Z,14Z,17Z)) = 1,2-Diacyl-sn-glycerol(18:1(9Z)/20:5(5Z,8Z,11Z,14Z,17Z)) + Phosphatidylcholine(16:1(9Z)/20:5(5Z,8Z,11Z,14Z,17Z))
